MNXR153658: reaction in the MetaNetX namespace

Reaction: Acyl phosphatidylinositol mannoside tetra-mannose (tuberculosis) + trans,octa-cis-decaprenyl phosphate = (E,E,E,E,E,E,E,Z,Z) decaprenyl mannose phosphate + Acyl phosphatidylinositol mannoside tri-mannose (tuberculosis)
Not balanced or not checked.
Compounds:
- Acyl phosphatidylinositol mannoside tetra-mannose (tuberculosis) (MNXM10580; biggM:Ac1PIM4)
- trans,octa-cis-decaprenyl phosphate (MNXM1371455; chebi:65079), C50H81O4P, charge -2, SMILES CC(C)=CCC/C(C)=C/CC/C(C)=C\CC/C(C)=C\CC/C(C)=C\CC/C(C)=C\CC/C(C)=C\CC/C(C)=C\CC/C(C)=C\CC/C(C)=C\COP(=O)([O-])[O-]
- (E,E,E,E,E,E,E,Z,Z) decaprenyl mannose phosphate (MNXM5384; biggM:decdman1p_tb)
- Acyl phosphatidylinositol mannoside tri-mannose (tuberculosis) (MNXM7025; biggM:Ac1PIM3)

The same reaction in each source database:
- BiGG G16MTM5: H+ + (E,E,E,E,E,E,E,Z,Z) decaprenyl phosphate + Acyl phosphatidylinositol mannoside tetra-mannose (tuberculosis) = Acyl phosphatidylinositol mannoside tri-mannose (tuberculosis) + (E,E,E,E,E,E,E,Z,Z) decaprenyl mannose phosphate
